Curated chemical-gene interactions, Comparative Toxicogenomics Database
Organism: Rattus norvegicus

Effects on cell and tissue processes:
- [Troglitazone affects cardiolipin metabolic process] which results in increased abundance of the compound, in Liver, Mitochondria (PMID 31708537)
- [[Troglitazone affects cardiolipin metabolic process] which results in increased degradation of Cardiolipins] which results in increased abundance of the compound, in Liver, Mitochondria (PMID 31708537)

Compound: monolysocardiolipin (MeSH C067188)
